GAETA_ALLOPOLYPLOID/PARENT-MIX6450_PERGENEVAR_UP
Arabidopsis thaliana, PlantGSEA

252 parental genes expressed at higher level in Eil-0 than in Lc-0 (11 interrogated by 2 probes, 1 interrogated by 3 probes); (Table S2 PubmedID:19225455)

In Arabidopsis thaliana, gene expression level polymorphisms (ELPs) between natural accessions that exhibit simple, single locus inheritance are promising quantitative trait locus (QTL) candiDates to explain phenotypic variability. It is assumed that such ELPs overwhelmingly represent regulatory element polymorphisms. However, comprehensive genome-wide analyses linking expression level, regulatory sequence and gene structure variation are missing, preventing definite verification of this assumption. Here, we analyzed ELPs observed between the Eil-0 and Lc-0 accessions. Compared with non-variable controls, 5' regulatory sequence variation in the corresponding genes is indeed increased. However, 42% of all the ELP genes also carry major transcription unit deletions in one parent as revealed by genome tiling arrays, representing a >4-fold enrichment over controls. Within the subset of ELPs with simple inheritance, this proportion is even higher and deletions are generally more severe. Similar results were obtained from analyses of the Bay-0 and Sha accessions, using alternative technical approaches. Collectively, our results suggest that drastic structural changes are a major cause for ELPs with simple inheritance, corroborating experimentally observed indel preponderance in cloned Arabidopsis QTL.

Authors: Liming Lai and Xijin Ge
Collection: Literature

Genes (244):
AT3G27520, AT1G35560, AT4G02850, AT1G66910, AT2G43540, APS2, PSRP6, GPT2, AT5G15030, AT3G60300, AT1G24240, ACO2, AT4G33910, AT2G36550, AT3G28540, AT1G13750, AT1G51340, AT4G13630, AT2G21860, AT3G58270, YSL7, CYP81F4, DHAR1, AT5G43460, EMB1290,
AT5G42250, GSTF2, emb2204, AT1G64100, SAMC1, AT5G17780, AT5G03350, HB17, RING1, RMA1, AT3G46540, AT1G65985, AT1G58150, AT3G59200, MSRB2, AT2G01090, BGL2, AT2G19970, AT1G66540, AT4G10265, AT3G07580, WAK2, AT3G11402, AT5G63020, TRX z,
DI21, AT1G63540, LSU4, AT3G22940, AT5G14650, AT3G49160, AT5G40060, AT4G33550, AT1G20400, AT2G06025, emb2076, AT4G22280, ARGOS, ICL, UPI, AT4G10270, FUM1, AT2G29000, TIM17-1, RAD23B, NRT1.8, PMDH1, PR-1-LIKE, APE2, AT5G39890,
AT2G41650, AT4G13030, DAR4, LCV3, RLP2, AT1G61667, SAL2, TO1, AT2G25350, CRK21, PAP16, AT5G21105, PAL2, AT1G45015, AT1G62690, XTH33, AT5G38565, AT1G52720, RPS5, AT2G34210, AT4G33355, AT1G62500, AT1G13650, AT4G14980, CRK4,
AT3G29130, CRK41, AT4G19730, CDC25, AT1G23110, BAM5, AT2G21130, AT5G20790, AT1G29355, NF-YA8, AT4G21870, LHCB4.2, AT5G38900, AT3G47480, AT4G03540, MC8, AT1G19540, CRK14, CAT1, AT5G24200, AT1G53450, AT2G40010, AT5G58300, TPX1, AIG1,
AT1G54050, APL3, AT3G32930, LCR67, AT3G62530, SCP2, AT2G32550, GSTU23, AT5G37980, AT3G57470, NIP3;1, AT4G11410, AT4G01270, AT1G74640, TIR, CYP71B23, AT1G31335, E1 ALPHA, PAP26, FOLB2, AT3G28320, RPB5D, PLL1, AT2G23790, AT4G27450,
AT2G21850, AOP3, AT2G03505, AT5G10760, AT1G75280, TAT7, EXPB2, AT2G26440, AT2G24690, AT1G76960, GRXC1, OCT3, GC1, AT1G62790, AT5G64120, AT3G26480, RLP38, LBD41, UGT73C1, CSA1, AT1G14120, CRK5, AT5G47980, AT3G58220, ALMT12,
AT4G25710, PDF1.4, AT3G61010, NIA2, BGLU11, AT5G45670, AT3G48640, AT5G01590, AT4G16770, AT5G43450, AT5G52540, SCL33, MKP2, MGP1, AT2G47720, AT1G76470, AT5G38030, AT1G21520, AT1G45000, AT3G32940, AT2G30480, AT3G02690, AT5G50100, SCY1, GDPD4,
AT2G16005, AT2G04800, AT3G43740, AT5G25920, A/N-InvD, TI1, AT4G39960, NEK4, AT1G07310, AT2G19310, AT1G61980, AT3G24506, EXO, AT3G06145, POLH, AT3G06435, AT1G56300, AT1G78450, AT4G14905, PS2, RLP21, CML38, HO3, AT2G16790, AT3G27770,
ABO5, AT1G58320, AT2G21830, AT1G12230, ARI15, AT2G35820, AT1G12805, AT2G03770, AT1G22980, ACO3, AT4G09360, AT1G53790, AT5G02370, LBD40, AT5G54170, AT5G48020, AT1G67000, AT5G39030, AT3G11930
